UPS1 (SGD:S000004183)
GO-CAM causal activity model. Organism: Saccharomyces cerevisiae S288C.

Annotated activities:
- UPS1 acts in positive regulation of phosphatidylcholine biosynthetic process [mutant phenotype: PMID 22403410]
- UPS1 acts in cardiolipin metabolic process [mutant phenotype: PMID 19221197]
- UPS1 has phosphatidic acid transfer activity; part of intermembrane phospholipid transfer [direct assay, mutant phenotype: PMID 23042293, PMID 26235513]
Other statements:
- UPS1 (located in mitochondrial inner membrane) [direct assay: PMID 26235513]
- UPS1 (located in mitochondrial intermembrane space) [direct assay: PMID 19506038]
- UPS1 (located in mitochondrion) [high throughput direct assay: PMID 14562095]